MALT1
Type: protein
Organism: Homo sapiens
Identifier: Q9UDY8
Protein name: Mucosa-associated lymphoid tissue lymphoma translocation protein 1

Targets:
- MALT1 up-regulates TAB2 by binding. PMID 17948050
- MALT1 is a component of CBM (complex). PMID 15122200